Reaction: H2O + Dimethylamine + Electron-transferring flavoprotein <-> Formaldehyde + Methylamine + Reduced electron-transferring flavoprotein (SABIO-RK)